# conserved hypothetical protein (PA2498); also called yahD

Organism: Pseudomonas aeruginosa PAO1
Location: Unknown
Specific function: protein binding